Organism: Homo sapiens
Source: OmniPath curated transcription factor targets

Targets, with the resources that list them (5):
- TIMP1 (TIMP metallopeptidase inhibitor 1): CollecTRI, DoRothEA, ExTRI, GEREDB, NTNU.Curated, TRRUST; PMID 10051488, 11337499
- TGFB1 (transforming growth factor beta 1): CollecTRI, CytReg, DoRothEA, TRRUST; PMID 10843986
- CXCL8 (C-X-C motif chemokine ligand 8): CollecTRI, CytReg, DoRothEA, TRRUST; PMID 20826776
- DNAJB4 (DnaJ heat shock protein family (Hsp40) member B4): CollecTRI, DoRothEA, HTRI, HTRIdb; PMID 17510411
- VIP (vasoactive intestinal peptide): PAZAR; PMID 10464293

Transcription factor: FOSB (FosB proto-oncogene, AP-1 transcription factor subunit)
